# TRIM8
Organism: Homo sapiens
Identifier: Q9BZR9
Protein name: E3 ubiquitin-protein ligase TRIM8

Regulation collected from pathway and interaction resources:
BIRC6+RPS27A complex activates TRIM8 [SIGNOR; PMID 34199813]
BIRC6+UBA52 complex activates TRIM8 [SIGNOR; PMID 34199813]
BIRC6+UBB complex activates TRIM8 [SIGNOR; PMID 34199813]
BIRC6+UBC complex activates TRIM8 [SIGNOR; PMID 34199813]
MYC (Myc proto-oncogene protein) inhibits TRIM8 [SPIKE; PMID 17093053]
RPS27A+UBE2A complex activates TRIM8 [SIGNOR; PMID 34199813]
RPS27A+UBE2B complex activates TRIM8 [SIGNOR; PMID 34199813]
RPS27A+UBE2C complex activates TRIM8 [SIGNOR; PMID 34199813]
RPS27A+UBE2D1 complex activates TRIM8 [SIGNOR; PMID 34199813]
RPS27A+UBE2D2 complex activates TRIM8 [SIGNOR; PMID 34199813]
RPS27A+UBE2D3 complex activates TRIM8 [SIGNOR; PMID 34199813]
RPS27A+UBE2D4 complex activates TRIM8 [SIGNOR; PMID 34199813]
RPS27A+UBE2E1 complex activates TRIM8 [SIGNOR; PMID 34199813]
RPS27A+UBE2E2 complex activates TRIM8 [SIGNOR; PMID 34199813]
RPS27A+UBE2E3 complex activates TRIM8 [SIGNOR; PMID 34199813]
RPS27A+UBE2G1 complex activates TRIM8 [SIGNOR; PMID 34199813]
RPS27A+UBE2G2 complex activates TRIM8 [SIGNOR; PMID 34199813]
RPS27A+UBE2H complex activates TRIM8 [SIGNOR; PMID 34199813]
RPS27A+UBE2I complex activates TRIM8 [SIGNOR; PMID 34199813]
RPS27A+UBE2J1 complex activates TRIM8 [SIGNOR; PMID 34199813]
RPS27A+UBE2J2 complex activates TRIM8 [SIGNOR; PMID 34199813]
RPS27A+UBE2K complex activates TRIM8 [SIGNOR; PMID 34199813]
RPS27A+UBE2L3 complex activates TRIM8 [SIGNOR; PMID 34199813]
RPS27A+UBE2L5 complex activates TRIM8 [SIGNOR; PMID 34199813]
RPS27A+UBE2L6 complex activates TRIM8 [SIGNOR; PMID 34199813]
RPS27A+UBE2M complex activates TRIM8 [SIGNOR; PMID 34199813]
RPS27A+UBE2N complex activates TRIM8 [SIGNOR; PMID 34199813]
RPS27A+UBE2NL complex activates TRIM8 [SIGNOR; PMID 34199813]
RPS27A+UBE2Q1 complex activates TRIM8 [SIGNOR; PMID 34199813]
RPS27A+UBE2Q2 complex activates TRIM8 [SIGNOR; PMID 34199813]
RPS27A+UBE2R2 complex activates TRIM8 [SIGNOR; PMID 34199813]
RPS27A+UBE2S complex activates TRIM8 [SIGNOR; PMID 34199813]
RPS27A+UBE2T complex activates TRIM8 [SIGNOR; PMID 34199813]
RPS27A+UBE2U complex activates TRIM8 [SIGNOR; PMID 34199813]
RPS27A+UBE2V1 complex activates TRIM8 [SIGNOR; PMID 34199813]
RPS27A+UBE2V2 complex activates TRIM8 [SIGNOR; PMID 34199813]
RPS27A+UBE2W complex activates TRIM8 [SIGNOR; PMID 34199813]
RPS27A+UBE2Z complex activates TRIM8 [SIGNOR; PMID 34199813]
UBA52+UBE2A complex activates TRIM8 [SIGNOR; PMID 34199813]
UBA52+UBE2B complex activates TRIM8 [SIGNOR; PMID 34199813]
UBA52+UBE2C complex activates TRIM8 [SIGNOR; PMID 34199813]
UBA52+UBE2D1 complex activates TRIM8 [SIGNOR; PMID 34199813]
UBA52+UBE2D2 complex activates TRIM8 [SIGNOR; PMID 34199813]
UBA52+UBE2D3 complex activates TRIM8 [SIGNOR; PMID 34199813]
UBA52+UBE2D4 complex activates TRIM8 [SIGNOR; PMID 34199813]
UBA52+UBE2E1 complex activates TRIM8 [SIGNOR; PMID 34199813]
UBA52+UBE2E2 complex activates TRIM8 [SIGNOR; PMID 34199813]
UBA52+UBE2E3 complex activates TRIM8 [SIGNOR; PMID 34199813]
UBA52+UBE2G1 complex activates TRIM8 [SIGNOR; PMID 34199813]
UBA52+UBE2G2 complex activates TRIM8 [SIGNOR; PMID 34199813]
UBA52+UBE2H complex activates TRIM8 [SIGNOR; PMID 34199813]
UBA52+UBE2I complex activates TRIM8 [SIGNOR; PMID 34199813]
UBA52+UBE2J1 complex activates TRIM8 [SIGNOR; PMID 34199813]
UBA52+UBE2J2 complex activates TRIM8 [SIGNOR; PMID 34199813]
UBA52+UBE2K complex activates TRIM8 [SIGNOR; PMID 34199813]
UBA52+UBE2L3 complex activates TRIM8 [SIGNOR; PMID 34199813]
UBA52+UBE2L5 complex activates TRIM8 [SIGNOR; PMID 34199813]
UBA52+UBE2L6 complex activates TRIM8 [SIGNOR; PMID 34199813]
UBA52+UBE2M complex activates TRIM8 [SIGNOR; PMID 34199813]
UBA52+UBE2N complex activates TRIM8 [SIGNOR; PMID 34199813]
UBA52+UBE2NL complex activates TRIM8 [SIGNOR; PMID 34199813]
UBA52+UBE2Q1 complex activates TRIM8 [SIGNOR; PMID 34199813]
UBA52+UBE2Q2 complex activates TRIM8 [SIGNOR; PMID 34199813]
UBA52+UBE2R2 complex activates TRIM8 [SIGNOR; PMID 34199813]
UBA52+UBE2S complex activates TRIM8 [SIGNOR; PMID 34199813]
UBA52+UBE2T complex activates TRIM8 [SIGNOR; PMID 34199813]
UBA52+UBE2U complex activates TRIM8 [SIGNOR; PMID 34199813]
UBA52+UBE2V1 complex activates TRIM8 [SIGNOR; PMID 34199813]
UBA52+UBE2V2 complex activates TRIM8 [SIGNOR; PMID 34199813]
UBA52+UBE2W complex activates TRIM8 [SIGNOR; PMID 34199813]
UBA52+UBE2Z complex activates TRIM8 [SIGNOR; PMID 34199813]
UBB+UBE2A complex activates TRIM8 [SIGNOR; PMID 34199813]
UBB+UBE2B complex activates TRIM8 [SIGNOR; PMID 34199813]
UBB+UBE2C complex activates TRIM8 [SIGNOR; PMID 34199813]
UBB+UBE2D1 complex activates TRIM8 [SIGNOR; PMID 34199813]
UBB+UBE2D2 complex activates TRIM8 [SIGNOR; PMID 34199813]
UBB+UBE2D3 complex activates TRIM8 [SIGNOR; PMID 34199813]
UBB+UBE2D4 complex activates TRIM8 [SIGNOR; PMID 34199813]
UBB+UBE2E1 complex activates TRIM8 [SIGNOR; PMID 34199813]
UBB+UBE2E2 complex activates TRIM8 [SIGNOR; PMID 34199813]
UBB+UBE2E3 complex activates TRIM8 [SIGNOR; PMID 34199813]
UBB+UBE2G1 complex activates TRIM8 [SIGNOR; PMID 34199813]
UBB+UBE2G2 complex activates TRIM8 [SIGNOR; PMID 34199813]
UBB+UBE2H complex activates TRIM8 [SIGNOR; PMID 34199813]
UBB+UBE2I complex activates TRIM8 [SIGNOR; PMID 34199813]
UBB+UBE2J1 complex activates TRIM8 [SIGNOR; PMID 34199813]
UBB+UBE2J2 complex activates TRIM8 [SIGNOR; PMID 34199813]
UBB+UBE2K complex activates TRIM8 [SIGNOR; PMID 34199813]
UBB+UBE2L3 complex activates TRIM8 [SIGNOR; PMID 34199813]
UBB+UBE2L5 complex activates TRIM8 [SIGNOR; PMID 34199813]
UBB+UBE2L6 complex activates TRIM8 [SIGNOR; PMID 34199813]
UBB+UBE2M complex activates TRIM8 [SIGNOR; PMID 34199813]
UBB+UBE2N complex activates TRIM8 [SIGNOR; PMID 34199813]
UBB+UBE2NL complex activates TRIM8 [SIGNOR; PMID 34199813]
UBB+UBE2Q1 complex activates TRIM8 [SIGNOR; PMID 34199813]
UBB+UBE2Q2 complex activates TRIM8 [SIGNOR; PMID 34199813]
UBB+UBE2R2 complex activates TRIM8 [SIGNOR; PMID 34199813]
UBB+UBE2S complex activates TRIM8 [SIGNOR; PMID 34199813]
UBB+UBE2T complex activates TRIM8 [SIGNOR; PMID 34199813]
UBB+UBE2U complex activates TRIM8 [SIGNOR; PMID 34199813]
UBB+UBE2V1 complex activates TRIM8 [SIGNOR; PMID 34199813]
UBB+UBE2V2 complex activates TRIM8 [SIGNOR; PMID 34199813]
UBB+UBE2W complex activates TRIM8 [SIGNOR; PMID 34199813]
UBB+UBE2Z complex activates TRIM8 [SIGNOR; PMID 34199813]
UBC+UBE2A complex activates TRIM8 [SIGNOR; PMID 34199813]
UBC+UBE2B complex activates TRIM8 [SIGNOR; PMID 34199813]
UBC+UBE2C complex activates TRIM8 [SIGNOR; PMID 34199813]
UBC+UBE2D1 complex activates TRIM8 [SIGNOR; PMID 34199813]
UBC+UBE2D2 complex activates TRIM8 [SIGNOR; PMID 34199813]
UBC+UBE2D3 complex activates TRIM8 [SIGNOR; PMID 34199813]
UBC+UBE2D4 complex activates TRIM8 [SIGNOR; PMID 34199813]
UBC+UBE2E1 complex activates TRIM8 [SIGNOR; PMID 34199813]
UBC+UBE2E2 complex activates TRIM8 [SIGNOR; PMID 34199813]
UBC+UBE2E3 complex activates TRIM8 [SIGNOR; PMID 34199813]
UBC+UBE2G1 complex activates TRIM8 [SIGNOR; PMID 34199813]
UBC+UBE2G2 complex activates TRIM8 [SIGNOR; PMID 34199813]
UBC+UBE2H complex activates TRIM8 [SIGNOR; PMID 34199813]
UBC+UBE2I complex activates TRIM8 [SIGNOR; PMID 34199813]
UBC+UBE2J1 complex activates TRIM8 [SIGNOR; PMID 34199813]
UBC+UBE2J2 complex activates TRIM8 [SIGNOR; PMID 34199813]
UBC+UBE2K complex activates TRIM8 [SIGNOR; PMID 34199813]
UBC+UBE2L3 complex activates TRIM8 [SIGNOR; PMID 34199813]
UBC+UBE2L5 complex activates TRIM8 [SIGNOR; PMID 34199813]
UBC+UBE2L6 complex activates TRIM8 [SIGNOR; PMID 34199813]
UBC+UBE2M complex activates TRIM8 [SIGNOR; PMID 34199813]
UBC+UBE2N complex activates TRIM8 [SIGNOR; PMID 34199813]
UBC+UBE2NL complex activates TRIM8 [SIGNOR; PMID 34199813]
UBC+UBE2Q1 complex activates TRIM8 [SIGNOR; PMID 34199813]
UBC+UBE2Q2 complex activates TRIM8 [SIGNOR; PMID 34199813]
UBC+UBE2R2 complex activates TRIM8 [SIGNOR; PMID 34199813]
UBC+UBE2S complex activates TRIM8 [SIGNOR; PMID 34199813]
UBC+UBE2T complex activates TRIM8 [SIGNOR; PMID 34199813]
UBC+UBE2U complex activates TRIM8 [SIGNOR; PMID 34199813]
UBC+UBE2V1 complex activates TRIM8 [SIGNOR; PMID 34199813]
UBC+UBE2V2 complex activates TRIM8 [SIGNOR; PMID 34199813]
UBC+UBE2W complex activates TRIM8 [SIGNOR; PMID 34199813]
UBC+UBE2Z complex activates TRIM8 [SIGNOR; PMID 34199813]
hsa-miR-17-5p targets the mRNA of TRIM8 [miRTarBase; PMID 26077989, 28327152]
hsa-miR-106b targets the mRNA of TRIM8 [miRTarBase; PMID 28327152]
Binding partners, no direction known: TRIM8 [HINT, HPRD, IntAct, Lit-BM-17; PMID 11331580, 22829933, 22493164]; UBE2D1 [HuRI, IntAct, SPIKE; PMID 19549727, 32296183]; UBE2D2 [HINT, Lit-BM-17, SPIKE; PMID 22084099, 19549727]; UBE2D4 [HuRI, IntAct, SPIKE; PMID 19549727, 32296183]; UBE2L6 [HuRI, IntAct, SPIKE; PMID 19549727, 32296183]

Intercellular roles and location: intracellular
SignaLink pathways: JAK/STAT